Pathway figure: Methotrexate metabolism pathway
Paper: Breast cancer: insights in disease and influence of drug methotrexate. Vítor Yang, et al. RSC Med Chem. 2020 Jun 1;11(6):646-664. PMC7578709, F2

Caption: Proposed methotrexate metabolism pathway. GGH – γ-glutamyl hydrolase; FPGS – folylpolyglutamate synthetase; AO – aldehyde oxidase; CPDG2 – carboxypeptidase G2; GT – glucuronosyl transferase. Reproduced from with permission from ASPET, copyright 2000.
